RHEA:71083: estrone 3-sulfate(out) + 2 Na(+)(out) = estrone 3-sulfate(in) + 2 Na(+)(in)

Left side:
- estrone 3-sulfate [estrone 3-sulfate(1−)] (outside): CHEBI:60050; formula C18H21O5S, charge -1; SMILES C[C@]12CC[C@@H]3c4ccc(OS(=O)(=O)[O-])cc4CC[C@H]3[C@@H]1CCC2=O
- 2 x Na(+) [sodium(1+)] (outside): CHEBI:29101; formula Na, charge 1; SMILES [Na+]
Right side:
- estrone 3-sulfate [estrone 3-sulfate(1−)] (inside): CHEBI:60050; formula C18H21O5S, charge -1; SMILES C[C@]12CC[C@@H]3c4ccc(OS(=O)(=O)[O-])cc4CC[C@H]3[C@@H]1CCC2=O
- 2 x Na(+) [sodium(1+)] (inside): CHEBI:29101; formula Na, charge 1; SMILES [Na+]
Reaction SMILES (left to right): [H][C@@]12CCC3=C(C=CC(OS(=O)(=O)[O-])=C3)[C@@]1([H])CC[C@]1(C)C(=O)CC[C@@]21[H].[Na+].[Na+]>>[H][C@@]12CCC3=C(C=CC(OS(=O)(=O)[O-])=C3)[C@@]1([H])CC[C@]1(C)C(=O)CC[C@@]21[H].[Na+].[Na+]
Status: approved, transport across a membrane, chemically balanced.

Enzymes curated in Swiss-Prot (7 proteins, 4 organisms):
- Homo sapiens (Human): SLC10A1, Hepatic sodium/bile acid cotransporter (Q14973; experimental; PMID:14660639, PMID:9458785); SLC10A6, Sodium-dependent organic anion transporter (Q3KNW5; experimental; PMID:17491011, PMID:23667501)
- Mus musculus (Mouse): Slc10a1, Hepatic sodium/bile acid cotransporter (O08705; experimental; PMID:34060352); Slc10a6, Sodium-dependent organic anion transporter (Q9CXB2; experimental; PMID:23562556)
- Rattus norvegicus (Rat): Slc10a1, Hepatic sodium/bile acid cotransporter (P26435; experimental; PMID:9486191); Slc10a6, Sodium-dependent organic anion transporter (Q70EX6; experimental; PMID:15020217)
- Bos taurus (Bovine): SLC10A6, Sodium-dependent organic anion transporter (A6QP84; by similarity)

Literature: PMID:23667501, PMID:9458785, PMID:17491011, PMID:14660639, PMID:9486191, PMID:34060352
